Reaction: penicillin-G hydrolase
KEGG reaction R04318

[Equation]
Penicillin G + H2O <=> Benzylpenicilloic acid

[Compounds]
- H2O (C00001, H2O)
- Penicillin G (C05551, C16H18N2O4S)
- Benzylpenicilloic acid (C16672, C16H20N2O5S)

[Substrate-product pairs]
- Penicillin G / Benzylpenicilloic acid (RC01499)

[Enzymes]
- beta-lactamase (EC 3.5.2.6)
